Reaction: H2O + Cephalosporin <-> Substituted beta-amino acid (SABIO-RK)

Enterobacter cloacae: beta-lactamase (EC 3.5.2.6), ampC (P05364). Source: Kinetics of turnover of cefotaxime by the Enterobacter cloacae P99 and GCl beta-lactamases: two free enzyme forms of the P99 beta-lactamase detected by a combination of pre- and post-steady state kinetics (PMID 14992604).
  H2O + Cephalosporin => Substituted beta-amino acid; inhibited by Cefotaxime
  values for mutant GCl, pH 7.5, 25.0 °C: Km(Cephalosporin) 2.6e-06 M